EC 3.1.3.108: nocturnin

Reaction catalysed:
- NADPH + H2O = phosphate + NADH
- NADP(+) + H2O = phosphate + NAD(+)
Other names: nocturnin (curled)
Comments:
- The mammalian mitochondrial enzyme is a rhythmically expressed protein that regulates metabolism under the control of circadian clock.
- It has a slight preference for NADPH over NADP(+).
- The archaeal enzyme, identified in Methanocaldococcus jannaschii, is bifunctional acting as NAD kinase (EC 2.7.1.23) and NADP phosphatase with a slight preference for NADP(+) over NADPH.
Class: Hydrolases (EC 3.-.-.-) > Acting on ester bonds (EC 3.1.-.-) > Phosphoric monoester hydrolases (EC 3.1.3.-)
Rhea reactions: NADP(+) + H2O = phosphate + NAD(+) (RHEA:28050); NADPH + H2O = phosphate + NADH (RHEA:60664)
Cofactors recorded on its proteins: Mg(2+) (3)

Swiss-Prot proteins (3 in 3 organisms):
- Homo sapiens (Human): NOCT (Q9UK39)
- Mus musculus (Mouse): Noct (O35710)
- Rattus norvegicus (Rat): Noct (Q9ET55)
